Retinoic acid receptor agonism during neurodevelopment leading to microcephaly
Organism: Homo sapiens. WikiPathways WP5721.
Classified as: brain disease pathway; microcephaly

Molecular Adverse Outcome Pathway for AOP 523, "Retinoic acid receptor agonism during neurodevelopment leading to microcephaly". Key Event nodes and the relationships between them are from AOP-Wiki RDF 97191db (2026-08-01); the green pathway nodes are the molecular pathways mapped to each Key Event and approved in the molAOP Builder (snapshot 2026-08-13).

How the pathway is wired (the order is not curated; it follows the arrows of the diagram):
1. KE2201: Agonism, Retinoic acid receptor leads to KE2202: Altered expression of cell cycle genes
2. KE2201: Agonism, Retinoic acid receptor leads to KE2203: Decreased proliferation of cortical neural progenitor cells
3. KE2201: Agonism, Retinoic acid receptor leads to KE1978: Increase risk, microcephaly
4. KE2202: Altered expression of cell cycle genes -- [Cell cycle]
5. KE2202: Altered expression of cell cycle genes leads to KE2203: Decreased proliferation of cortical neural progenitor cells
6. KE2203: Decreased proliferation of cortical neural progenitor cells leads to KE2210: Reduced cortical thickness
7. KE2210: Reduced cortical thickness leads to KE1978: Increase risk, microcephaly

Linked pathways: Cell cycle
Notes on components:
- [Cell cycle]: molAOP Builder mapping: high confidence, causative connection; assessment relationship=causative, basis=known, specificity=specific, coverage=complete; approved 2026-08-10T10:04:01.238390
References:
- Martens M et al. (2022) Providing Adverse Outcome Pathways from the AOP-Wiki in a Semantic Web Format to Increase Usability and Accessibility of the Content Appl In Vitro Toxicol. PMID 35388368
- Martens M et al. (2018) Introducing WikiPathways as a Data-Source to Support Adverse Outcome Pathways for Regulatory Risk Assessment of Chemicals and Nanomaterials Front Genet. PMID 30622555